Pathway figure: Graphical depiction of SREBP pathway [image taken from Brown and Goldstein ()]
Paper: Andrographolide is an Alternative Treatment to Overcome Resistance in ER-Positive Breast Cancer via Cholesterol Biosynthesis Pathway. Harishini Rajaratinam, et al. Malays J Med Sci. 2019 Sep;26(5):6-20. PMC6839656, F4
